Organism: Cereibacter sphaeroides (strain KD131 / KCTC 12085) (Rhodobacter sphaeroides)

Member: Phosphate acyltransferase, gene plsX (RSKD131_0925), UniProt B9KR58, EC 2.3.1.274
  a fatty acyl-[ACP] + phosphate = an acyl phosphate + holo-[ACP] [RHEA:42292]
  Location: Cytoplasm
  Function: Catalyzes the reversible formation of acyl-phosphate (acyl-PO(4)) from acyl-[acyl-carrier-protein] (acyl-ACP). This enzyme utilizes acyl-ACP as fatty acyl donor, but not acyl-CoA.
  Evidence for the pathway: by sequence model
Member: Glycerol-3-phosphate acyltransferase, gene plsY (RSKD131_2396), UniProt B9KNF0, EC 2.3.1.275
  an acyl phosphate + sn-glycerol 3-phosphate = a 1-acyl-sn-glycero-3-phosphate + phosphate [RHEA:34075]
  Location: Cell inner membrane; Multi-pass membrane protein
  Function: Catalyzes the transfer of an acyl group from acyl-phosphate (acyl-PO(4)) to glycerol-3-phosphate (G3P) to form lysophosphatidic acid (LPA). This enzyme utilizes acyl-phosphate as fatty acyl donor, but not acyl-CoA or acyl-ACP.
  Evidence for the pathway: by sequence model

Pathway: phospholipid metabolism (lipid metabolism) in Cereibacter sphaeroides (strain KD131 / KCTC 12085) (Rhodobacter sphaeroides).
